tRNA (adenine58-N1)-methyltransferase
EC 2.1.1.220
Class: Transferases > Transferring one-carbon groups > Methyltransferases
Systematic name: S-adenosyl-L-methionine:tRNA (adenine58-N1)-methyltransferase
Also called: tRNA m1A58 methyltransferase; tRNA (m1A58) methyltransferase; TrmI; tRNA (m1A58) Mtase; Rv2118cp; Gcd10p-Gcd14p; Trm61p-Trm6p

## Reaction
* S-adenosyl-L-methionine + adenine58 in tRNA = S-adenosyl-L-homocysteine + N1-methyladenine58 in tRNA

## Substrates
* S-adenosyl-L-methionine; adenine58 in tRNA

## Products
* S-adenosyl-L-homocysteine; N1-methyladenine58 in tRNA

## Comment
* The enzyme specifically methylates adenine58 in tRNA. The methylation of A58 is critical for maintaining the stability of initiator tRNAMet in yeast [3].

## Orthologs
* tRNA (adenine57-N1/adenine58-N1)-methyltransferase catalytic subunit (TRM61, GCD14, K07442): human TRMT61A, TRMT61B; budding yeast GCD14; Arabidopsis AT5G14600

## History
* EC 2.1.1.220 created 2011 (EC 2.1.1.36 created 1972, part transferred 2011 to EC 2.1.1.220)

## References
* Droogmans L et al. Cloning and characterization of tRNA (m1A58) methyltransferase (TrmI) from Thermus thermophilus HB27, a protein required for cell growth at extreme temperatures. Nucleic Acids Res 31:2148-56 (2003) PMID:12682365
* Varshney U et al. Mycobacterium tuberculosis Rv2118c codes for a single-component homotetrameric m1A58 tRNA methyltransferase. Nucleic Acids Res 32:1018-27 (2004) PMID:14960715
* Anderson J et al. The Gcd10p/Gcd14p complex is the essential two-subunit tRNA(1-methyladenosine) methyltransferase of Saccharomyces cerevisiae. Proc Natl Acad Sci U S A 97:5173-8 (2000) PMID:10779558
